Ortholog: cobalamin-dependent radical SAM methyltransferase
KEGG ortholog K20593
Symbol: genD1, gtmI, gntE
EC: 2.1.1.-

Reactions catalysed:
* Gentamicin A + Methylcobalamin + S-Adenosyl-L-methionine + H+ + e- <=> Gentamicin X2 + Cob(II)alamin + 5'-Deoxyadenosine + L-Methionine (R11293)

Pathways:
* Neomycin, kanamycin and gentamicin biosynthesis (map00524)
* Biosynthesis of secondary metabolites (map01110)

Cross-references:
* COG: COG1032

References:
* Huang C et al. Delineating the biosynthesis of gentamicin x2, the common precursor of the gentamicin C antibiotic complex. Chem Biol 22:251-61 (2015) doi:10.1016/j.chembiol.2014.12.012
